Target: K2P1.1
Class: voltage-gated ion channel
Family: Two-pore domain potassium channels  (K2P)
Genes: human KCNK1; mouse Kcnk1; rat Kcnk1

Ligands:
- magnolol (inhibitor, inhibition; pIC50 5.2; human; PMID 37836658)